Automatic matches of the figure's words to Homo sapiens gene names (unchecked): IGF1, PTEN, SIRT1, MTOR

Caption: A) Deregulated nutrient-sensing. Overview of the somatroph axis involving growth hormone (GH) and the insulin/insulin growth factor 1 (IGF-1) signaling pathway, and its relationship to dietary restriction and aging. Molecules that favor aging are shown in orange, while molecules with anti-aging properties are shown in light green.B) Mitochondrial dysfunction. Mitochondrial function becomes perturbed by aging-associated mtDNA mutations, reduced mitochondriogenesis, destabilization of the electron transport chain (ETC) complexes, altered mitochondrial dynamics or defective quality control by mitophagy. Stress signals and defective mitochondrial function generate ROS that, below a certain threshold, induce survival signals to restore cellular homeostasis, but at higher or continued levels can contribute to aging. Similarly, mild mitochondrial damage can induce a hormetic response (mitohormesis) that triggers adaptive compensatory processes.
Paper: The Hallmarks of Aging. Carlos López-Otín, et al. Cell. ;153(6):1194-1217. PMC3836174, F5
Pathway figure: Hallmarks of Aging
